# propane 2-monooxygenase large subunit
KEGG ortholog K18223
Symbol: prmA
EC: 1.14.13.227

Reactions catalysed
- Propane + NADH + H+ + Oxygen <=> Propan-2-ol + NAD+ + H2O (R10702)

Pathways
- Butanoate metabolism (map00650)
- Metabolic pathways (map01100)

Functional classification
- Enzymes > 1. Oxidoreductases > 1.14  Acting on paired donors, with incorporation or reduction of molecular oxygen > 1.14.13  With NADH or NADPH as one donor, and incorporation of one atom of oxygen into the other donor > 1.14.13.227  propane 2-monooxygenase

References
- Kotani T et al. Propane monooxygenase and NAD+-dependent secondary alcohol dehydrogenase in propane metabolism by Gordonia sp. strain TY-5. J Bacteriol 185:7120-8 (2003) doi:10.1128/JB.185.24.7120-7128.2003
